Organism: Bacillus subtilis 168
Source: SubtiWiki

Genes in order:
1. ptb (BSU_24090): phosphate butyryltransferase
2. bcd (BSU_24080): valine dehydrogenase, isoleucine dehydrogenase, L-leucine dehydrogenase
3. buk (BSU_24070): butyrate kinase
4. lpdV (BSU_24060): 2-oxoisovalerate dehydrogenase (E3 subunit, dihydrolipoamide dehydrogenase)
5. bkdAA (BSU_24050): 2-oxoisovalerate dehydrogenase (E1 alpha subunit)
6. bkdAB (BSU_24040): 2-oxoisovalerate dehydrogenase (E1 beta subunit)
7. bkdB (BSU_24030): 2-oxoisovalerate dehydrogenase (E2 subunit, lipoamide acyltransferase)

Activated by: bkdR
Repressed by: codY
Sigma factor: sigL

Operon: ptb to bkdB operon
